Dnajc19 (MGI:MGI:1914963)
Organism: Mus musculus
Type: Gene Ontology causal activity model

Other statements:
- Dnajc19 (located in mitochondrion) [high throughput direct assay: PMID 18614015]